Pseudomonas aeruginosa LPS core precursor 7+KDO2-lipidA (cpd17064) in ModelSEED biochemistry

formula C152H268N2O93P5, charge 0

Synonyms: Pseudomonas aeruginosa LPS core precursor 7 + KDO2-lipidA

Formed in:
- 3 ATP + Pseudomonas aeruginosa LPS core precursor 6+KDO2-lipidA <=> 3 ADP + 3 H+ + Pseudomonas aeruginosa LPS core precursor 7+KDO2-lipidA (rxn13870)
Consumed in:
- L-Alanine + Carbamoylphosphate + Pseudomonas aeruginosa LPS core precursor 7+KDO2-lipidA <=> H2O + Phosphate + Pseudomonas aeruginosa LPS core+KDO2-lipidA (rxn13871)